Organism: Homo sapiens

Receptors in cell-cell communication lists:
- NRXN1 (Neurexin-1): listed by CellPhoneDB v5, ConnectomeDB2025; Signaling by Leucine-Rich Repeat Transmembrane Neuronal Protein; ligand-receptor; inferred from the human pair; PMID 29100073, 26776509
- MOG (Myelin-oligodendrocyte glycoprotein): listed by NicheNet v2
- NGFR (Tumor necrosis factor receptor superfamily member 16): listed by NicheNet v2
- NRXN2 (Neurexin-2): listed by CellPhoneDB v5; Signaling by Leucine-Rich Repeat Transmembrane Neuronal Protein; ligand-receptor; PMID 29100073
- NRXN3 (Neurexin-3): listed by CellPhoneDB v5; Signaling by Leucine-Rich Repeat Transmembrane Neuronal Protein; ligand-receptor; PMID 29100073

Ligand: LRRTM3
Protein name: Leucine-rich repeat transmembrane neuronal protein 3